Pathway figure: Interplay between A-to-I Editing and Splicing of RNA: A Potential Point of Application for Cancer Therapy
Paper: Interplay between A-to-I Editing and Splicing of RNA: A Potential Point of Application for Cancer Therapy. Anton O. Goncharov, et al. Int J Mol Sci. 2022 May;23(9):5240. PMC9105294, F2
Text mining of the figure suggests these Homo sapiens genes: CUX1, SART3, ADAR, ABL1, ANPEP, CTR9, CHAF1A, RAB3GAP2, PIK3R4, IFIH1, IFNA1, IFNAR1, IFNAR2, STAT2

Caption: Negative feedback loop of cytosolic ADAR1 isoform acting on type I interferon signaling via inactivation of dsRNA. Repetitive elements of the genome produce transcripts capable of forming double-stranded RNA structures. In the nucleus, these structures undergo ADAR-mediated deamination (1). The cell perceives modified transcripts as self, so their appearance in the cytoplasm does not lead to activation of the dsRNA reactive pathway (2). If levels of dsRNA in cytoplasm are increased as a result of viral attack or overproduction of self dsRNA, e.g., via overexpression of Alu repeats, corresponding sensors are activated, such as MDA5 and RIG-1 (3). Activation of the sensors triggers antiviral innate immunity through transcription factors that initiate type I interferon expression (4). Autocrine and paracrine interferon signaling leads to the transcriptional activation of interferon-stimulated genes via phosphorylated STAT1/STAT2 complexes binding specific genomic ISRE elements (5). In the ADAR1 gene, interferon signaling switches expression to the p150 isoform, which migrates to the cytosol and edits excess dsRNA, thus acting on type I interferon signaling as part of a negative feedback loop (6).
